Curated chemical-gene interactions, Comparative Toxicogenomics Database
Organism: Rattus norvegicus

Interactions in context:
- ABCB1B protein affects the uptake of the compound (PMID 11934808)

Compound: quinidinium (MeSH C454102)
